FBXO2: innate immunity interactions
Curated in InnateDB. Organism: Homo sapiens.

CUL1 interacts with FBXO2 (physical association). anti tag coimmunoprecipitation, fibroblast, kidney, PMID 18203720; affinity chromatography technology, PMID 18203720; affinity chromatography technology, PMID 21135578; affinity chromatography technology, PMID 23319600
RBX1 interacts with FBXO2 (physical association). anti tag coimmunoprecipitation, fibroblast, kidney, PMID 18203720; affinity chromatography technology, PMID 18203720
SKP1 interacts with FBXO2 (physical association). anti tag coimmunoprecipitation, fibroblast, kidney, PMID 17494702; anti tag coimmunoprecipitation, fibroblast, kidney, PMID 18203720; affinity chromatography technology, PMID 15109709; affinity chromatography technology, PMID 17494702; affinity chromatography technology, PMID 18203720